Lipopolysaccharide biosynthesis in Yersinia enterocolitica serotype O:8 / biotype 1B (strain NCTC 13174 / 8081)

Class: Bacterial outer membrane biogenesis

Member: Bifunctional polymyxin resistance protein ArnA, gene arnA (YE2190), UniProt A1JPN5, EC 2.1.2.13, 1.1.1.305
  UDP-alpha-D-glucuronate + NAD(+) = UDP-beta-L-threo-pentopyranos-4-ulose + CO2 + NADH [RHEA:24702]
  UDP-4-amino-4-deoxy-beta-L-arabinose + (6R)-10-formyltetrahydrofolate = UDP-4-deoxy-4-formamido-beta-L-arabinose + (6S)-5,6,7,8-tetrahydrofolate + H(+) [RHEA:24706]
  Function: Bifunctional enzyme that catalyzes the oxidative decarboxylation of UDP-glucuronic acid (UDP-GlcUA) to UDP-4-keto-arabinose (UDP-Ara4O) and the addition of a formyl group to UDP-4-amino-4-deoxy-L-arabinose (UDP-L-Ara4N) to form UDP-L-4-formamido-arabinose (UDP-L-Ara4FN). The modified arabinose is attached to lipid A and is required for resistance to polymyxin and cationic antimicrobial peptides.
  Evidence for the pathway: by sequence model
Member: UDP-4-amino-4-deoxy-L-arabinose--oxoglutarate aminotransferase, gene arnB (YE2192), UniProt A1JPP9, EC 2.6.1.87
  UDP-4-amino-4-deoxy-beta-L-arabinose + 2-oxoglutarate = UDP-beta-L-threo-pentopyranos-4-ulose + L-glutamate [RHEA:24710]
  Cofactors: pyridoxal 5'-phosphate
  Function: Catalyzes the conversion of UDP-4-keto-arabinose (UDP-Ara4O) to UDP-4-amino-4-deoxy-L-arabinose (UDP-L-Ara4N). The modified arabinose is attached to lipid A and is required for resistance to polymyxin and cationic antimicrobial peptides.
  Evidence for the pathway: by sequence model
Member: Undecaprenyl-phosphate 4-deoxy-4-formamido-L-arabinose transferase, gene arnC (YE2191), UniProt A1JPP5, EC 2.4.2.53
  UDP-4-deoxy-4-formamido-beta-L-arabinose + di-trans,octa-cis-undecaprenyl phosphate = 4-deoxy-4-formamido-alpha-L-arabinopyranosyl di-trans,octa-cis-undecaprenyl phosphate + UDP [RHEA:27722]
  Location: Cell inner membrane; Multi-pass membrane protein
  Evidence for the pathway: by sequence model
Member: Probable 4-deoxy-4-formamido-L-arabinose-phosphoundecaprenol deformylase ArnD, gene arnD (YE2189), UniProt A1JPN1, EC 3.5.1.n3
  4-deoxy-4-formamido-alpha-L-arabinopyranosyl di-trans,octa-cis-undecaprenyl phosphate + H2O = 4-amino-4-deoxy-alpha-L-arabinopyranosyl di-trans,octa-cis-undecaprenyl phosphate + formate [RHEA:27734]
  Function: Catalyzes the deformylation of 4-deoxy-4-formamido-L-arabinose-phosphoundecaprenol to 4-amino-4-deoxy-L-arabinose-phosphoundecaprenol. The modified arabinose is attached to lipid A and is required for resistance to polymyxin and cationic antimicrobial peptides.
  Evidence for the pathway: by sequence model
Member: Probable 4-amino-4-deoxy-L-arabinose-phosphoundecaprenol flippase subunit ArnE, gene arnE (YE2187), UniProt A1JPL9
  Location: Cell inner membrane; Multi-pass membrane protein
  Function: Translocates 4-amino-4-deoxy-L-arabinose-phosphoundecaprenol (alpha-L-Ara4N-phosphoundecaprenol) from the cytoplasmic to the periplasmic side of the inner membrane.
  Evidence for the pathway: by sequence model
Member: Probable 4-amino-4-deoxy-L-arabinose-phosphoundecaprenol flippase subunit ArnF, gene arnF (YE2186), UniProt A1JPL6
  Location: Cell inner membrane; Multi-pass membrane protein
  Function: Translocates 4-amino-4-deoxy-L-arabinose-phosphoundecaprenol (alpha-L-Ara4N-phosphoundecaprenol) from the cytoplasmic to the periplasmic side of the inner membrane.
  Evidence for the pathway: by sequence model
Member: 2-dehydro-3-deoxyphosphooctonate aldolase, gene kdsA (YE2427), UniProt A1JRS8, EC 2.5.1.55
  D-arabinose 5-phosphate + phosphoenolpyruvate + H2O = 3-deoxy-alpha-D-manno-2-octulosonate-8-phosphate + phosphate [RHEA:14053]
  Location: Cytoplasm
  Evidence for the pathway: by sequence model
Member: 3-deoxy-manno-octulosonate cytidylyltransferase, gene kdsB (YE1550), UniProt A1JMK9, EC 2.7.7.38
  3-deoxy-alpha-D-manno-oct-2-ulosonate + CTP = CMP-3-deoxy-beta-D-manno-octulosonate + diphosphate [RHEA:23448]
  Location: Cytoplasm
  Evidence for the pathway: by sequence model
